Organism: Vibrio cholerae O1 biovar eltor str. N16961
Source: RegPrecise 3
Regulator type: RNA regulatory element
Size: 1 genes in 1 operons
Method: comparative genomics reconstruction; positions are relative to the first gene's start codon

Regulated operons:
Operon rpsO
  Element: GTGTCGGCTGAATCA... at -63 (score 94.1)
  rpsO (VC0646): SSU ribosomal protein S15p (S13e)

Regulon: S15 regulon
Biological process: Ribosome biogenesis
Regulator family: RF00114
Regulog: S15 - Vibrionales
